RHEA:37983: tocopherol cyclase

Enzyme classification: EC 5.5.1.24, tocopherol cyclase
Equation: gamma-tocopherol = 2,3-dimethyl-6-phytylbenzene-1,4-diol
Left side:
- gamma-tocopherol [γ-tocopherol]: CHEBI:18185; formula C28H48O2, charge 0; SMILES Cc1c(O)cc2c(c1C)O[C@](C)(CCC[C@H](C)CCC[C@H](C)CCCC(C)C)CC2
Right side:
- 2,3-dimethyl-6-phytylbenzene-1,4-diol [(R,R)-2,3-dimethyl-6-phytylhydroquinone]: CHEBI:75921; formula C28H48O2, charge 0; SMILES C/C(=C\Cc1cc(O)c(C)c(C)c1O)CCC[C@H](C)CCC[C@H](C)CCCC(C)C
Reaction SMILES (left to right): CC1=C(O)\C=C2\CC[C@@](C)(CCC[C@H](C)CCC[C@H](C)CCCC(C)C)O\C2=C\1C>>CC1=C(C)C(O)=C(C/C=C(\C)CCC[C@H](C)CCC[C@H](C)CCCC(C)C)C=C1O
Status: approved, chemically balanced.
Gene Ontology function: GO:0009976 tocopherol cyclase activity
Cross-references: MetaCyc RXN-2543; KEGG R07502

Enzymes curated in Swiss-Prot (2 proteins, 2 organisms):
- Zea mays (Maize): SXD1, Tocopherol cyclase, chloroplastic (Q94FY8; physiological direction right-to-left; experimental; PMID:12913173)
- Arabidopsis thaliana (Mouse-ear cress): VTE1, Tocopherol cyclase, chloroplastic (Q94FY7)

Literature: PMID:12213958, PMID:12913173
